Organism: Pyrococcus furiosus (strain ATCC 43587 / DSM 3638 / JCM 8422 / Vc1)

Member: Digeranylgeranylglycerophospholipid reductase, gene PF0097, UniProt Q8U4J0, EC 1.3.-.-
  a 2,3-bis-O-(geranylgeranyl)-sn-glycerol 1-phospholipid + 8 AH2 => a 2,3-bis-O-phytanyl-sn-glycerol 1-phospholipid + 8 A [RHEA:64376]
  2,3-bis-O-(geranylgeranyl)-sn-glycerol 1-phosphate + 8 AH2 => 2,3-bis-O-(phytanyl)-sn-glycerol 1-phosphate + 8 A [RHEA:64368]
  CDP-2,3-bis-O-(geranylgeranyl)-sn-glycerol + 8 AH2 => CDP-2,3-bis-O-(phytanyl)-sn-glycerol + 8 A [RHEA:84207]
  archaetidylserine + 8 AH2 => 2,3-bis-O-phytanyl-sn-glycero-3-phospho-L-serine + 8 A [RHEA:84215]
  Cofactors: FAD
  Function: Is involved in the reduction of 2,3-digeranylgeranylglycerophospholipids (unsaturated archaeols) into 2,3-diphytanylglycerophospholipids (saturated archaeols) in the biosynthesis of archaeal membrane lipids. Catalyzes the formation of archaetidic acid (2,3-di-O-phytanyl-sn-glyceryl phosphate) from 2,3-di-O-geranylgeranylglyceryl phosphate (DGGGP) via the hydrogenation of each double bond of the isoprenoid chains. Is also probably able to reduce double bonds of geranyl groups in CDP-2,3-bis-O-(geranylgeranyl)-sn-glycerol and archaetidylserine, thus acting at various stages in the biosynthesis of archaeal membrane lipids.
  Evidence for the pathway: by sequence model
Member: Geranylgeranylglyceryl phosphate synthase, gene PF1039, UniProt Q8U213, EC 2.5.1.41
  sn-glycerol 1-phosphate + (2E,6E,10E)-geranylgeranyl diphosphate = sn-3-O-(geranylgeranyl)glycerol 1-phosphate + diphosphate [RHEA:23404]
  Cofactors: Mg(2+)
  Location: Cytoplasm
  Function: Prenyltransferase that catalyzes the transfer of the geranylgeranyl moiety of geranylgeranyl diphosphate (GGPP) to the C3 hydroxyl of sn-glycerol-1-phosphate (G1P). This reaction is the first ether-bond-formation step in the biosynthesis of archaeal membrane lipids.
  Evidence for the pathway: by sequence model
Member: Digeranylgeranylglyceryl phosphate synthase, gene PF1963, UniProt Q8TZM7, EC 2.5.1.42
  sn-3-O-(geranylgeranyl)glycerol 1-phosphate + (2E,6E,10E)-geranylgeranyl diphosphate = 2,3-bis-O-(geranylgeranyl)-sn-glycerol 1-phosphate + diphosphate [RHEA:18109]
  Cofactors: Mg(2+)
  Location: Cell membrane; Multi-pass membrane protein
  Evidence for the pathway: by sequence model
Member: CDP-archaeol synthase, gene carS (PF0398), UniProt Q8U3Q8, EC 2.7.7.67
  2,3-bis-O-(geranylgeranyl)-sn-glycerol 1-phosphate + CTP + H(+) = CDP-2,3-bis-O-(geranylgeranyl)-sn-glycerol + diphosphate [RHEA:25690]
  Cofactors: Mg(2+)
  Location: Cell membrane; Multi-pass membrane protein
  Function: Catalyzes the formation of CDP-2,3-bis-(O-geranylgeranyl)-sn-glycerol (CDP-archaeol) from 2,3-bis-(O-geranylgeranyl)-sn-glycerol 1-phosphate (DGGGP) and CTP. This reaction is the third ether-bond-formation step in the biosynthesis of archaeal membrane lipids.
  Evidence for the pathway: by sequence model
Member: Glycerol-1-phosphate dehydrogenase [NAD(P)+], gene egsA (PF1382), UniProt Q8U147, EC 1.1.1.261
  sn-glycerol 1-phosphate + NAD(+) = dihydroxyacetone phosphate + NADH + H(+) [RHEA:21412]
  sn-glycerol 1-phosphate + NADP(+) = dihydroxyacetone phosphate + NADPH + H(+) [RHEA:21416]
  Cofactors: Zn(2+)
  Location: Cytoplasm
  Function: Catalyzes the NAD(P)H-dependent reduction of dihydroxyacetonephosphate (DHAP or glycerone phosphate) to glycerol 1-phosphate (G1P). The G1P thus generated is used as the glycerophosphate backbone of phospholipids in the cellular membranes of Archaea.
  Evidence for the pathway: by sequence model

Pathway: glycerophospholipid metabolism (membrane lipid metabolism) in Pyrococcus furiosus (strain ATCC 43587 / DSM 3638 / JCM 8422 / Vc1).
